GPX2 (glutathione peroxidase 2 (gastrointestinal))
Signalling relations curated in SPIKE. Organism: Homo sapiens.

- Upstream: NFE2L2 regulates (effect not stated) GPX2 by transcription regulation [Banning 2005, PMID 15923610]